YIM1 (SGD:S000004760)
Organism: Saccharomyces cerevisiae S288C
Type: Gene Ontology causal activity model

Annotated activities:
- YIM1 has alcohol dehydrogenase [NAD(P)+] activity [PMID 32967812]
- YIM1 acts in DNA damage response [PMID 12077312]
Other statements:
- YIM1 (located in cytoplasm) [PMID 11914276]
- YIM1 (located in endoplasmic reticulum) [PMID 26928762]
- YIM1 (located in lipid droplet) [PMID 10515935]
- YIM1 (located in mitochondrion) [PMID 24769239]